Reaction: 5,6,7,8-Tetrahydrofolate + S-Aminomethyldihydrolipoylprotein <-> NH3 + 5,10-Methylenetetrahydrofolate + Dihydrolipoylprotein (SABIO-RK)